Ortholog: cilia- and flagella-associated protein 298
KEGG ortholog K24229
Symbol: CFAP298

[Diseases]
- Primary ciliary dyskinesia (H00564)

[Functional classification]
- KEGG Orthology (KO) > Brite Hierarchies > Protein families: signaling and cellular processes > Cilium and associated proteins
- Cilium and associated proteins > Motile cilia and associated proteins > Dynein assembly factors

[Genes in model organisms]
- Homo sapiens (human): CFAP298
- Mus musculus (house mouse): Cfap298
- Drosophila melanogaster (fruit fly): CG18675
- Rattus norvegicus (rat): Cfap298
- Danio rerio (zebrafish): cfap298

[References]
- Austin-Tse C et al. Zebrafish Ciliopathy Screen Plus Human Mutational Analysis Identifies C21orf59 and CCDC65 Defects as Causing Primary Ciliary Dyskinesia. Am J Hum Genet 93:672-86 (2013) doi:10.1016/j.ajhg.2013.08.015
